Reaction: acetyl-CoA:deacetyl-MM17880 N-acetyltransferase
KEGG reaction R10746

## Equation
Acetyl-CoA + Deacetylepithienamycin F <=> CoA + Epithienamycin F

## Compounds
- CoA (C00010, C21H36N7O16P3S)
- Acetyl-CoA (C00024, C23H38N7O17P3S)
- Epithienamycin F (C17399, C13H18N2O8S2)
- Deacetylepithienamycin F (C20816, C11H16N2O7S2)

## Substrate-product pairs
- CoA / Acetyl-CoA (RC00004)
- Epithienamycin F / Deacetylepithienamycin F (RC00096)

## Pathways
- Carbapenem biosynthesis (map00332)
- Biosynthesis of secondary metabolites (map01110)

## Enzymes
- (EC 2.3.1.-)

## Orthologs
- N-acetyltransferase (thnF, cmmF, K18566)

## Comment
- proposed pathway
- not yet characterized sufficiently

## References
- Li R et al. Identification and characterization of the carbapenem MM 4550 and its gene cluster in Streptomyces argenteolus ATCC 11009. Chembiochem 15:320-31 (2014) PMID:24420617
